Rrad (MGI:MGI:1930943 )
GO-CAM causal activity model. Organism: Mus musculus.

Other statements:
- Rrad (located in T-tubule) [direct assay: PMID 26078055]

Gene products: Rrad